Regulated entity: ZBTB16
Type: protein
Organism: Homo sapiens
Identifier: Q05516
Protein name: Zinc finger and BTB domain-containing protein 16

Curated causal relations that act on it:
- GSK3B (Glycogen synthase kinase-3 beta) up-regulates the activity of ZBTB16 by phosphorylation at Ser184 (PGPMVDQsPSVSTSF), Thr282 (RGKEGPGtPTRSSVI).
  Evidence (PMID 25821988; Homo sapiens): Taken together, we conclude that S184 and T282 of ZBTB16 may be phosphorylated by GSK3beta in cells under serum starvation condition.
- KDM6A (Lysine-specific demethylase 6A) increases the expression of ZBTB16 by transcriptional regulation.
  Evidence (PMID 29736013; Homo sapiens): UTX catalytic activity has been reported to upregulate expression of the master transcription factor PLZF and to modulate superenhancer accessibility in invariant natural killer T cells.
- FLT3 (Receptor-type tyrosine-protein kinase FLT3) down-regulates the activity of ZBTB16 (indirect).
  Evidence (PMID 14982881; Mus musculus, HEK-293T cell): We report here that the Flt3-ITD interferes with the transcriptional and biologic action of the PLZF transcriptional repressor. In the presence of Flt3-ITD, PLZF-SMRT interaction was reduced, transcriptional repression by PLZF was inhibited, and PLZF-mediated growth suppression of leukemia cells was partially blocked. Furthermore, overexpression of Flt3-ITD led to a partial relocalization of SMRT protein from the nucleus to the cytoplasm.
- CDK2 (Cyclin-dependent kinase 2) down-regulates ZBTB16 by phosphorylation at Thr282 (RGKEGPGtPTRSSVI), Ser197 (SFGLSAMsPTKAAVD).
  Evidence (PMID 18246121; Homo sapiens, leukemia cell): Here we show that the main cyclin-dependent kinase involved at the g(1) to s transition (cdk2) phosphorylates plzf at two consensus sites found within pest domains present in the hinge region of the protein. This phosphorylation triggers the ubiquitination and subsequent degradation of plzf, which impairs plzf transcriptional repression ability and antagonizes its growth inhibitory effects.